OptFlux repository model iBif452: cellobiose
Organism: an organism that the file does not name
1 reaction and 1 gene.

1. cellobiose Abc Transporter (CELabcpp)
   ATP_C10H16N5O13P3 [cytosol] + H2O_H2O [cytosol] + Cellobiose_C12H22O11 [extraorganism] → ADP_C10H15N5O10P2 [cytosol] + H+ [cytosol] + Phosphate_H3O4P [cytosol] + Cellobiose_C12H22O11 [cytosol]
   Genes: BIFADO_01458